ORC5L: pathway-derived functional interactions
Reactome functional interaction network. Organism: Homo sapiens.

ORC5L is functionally linked, without direction, to [same complex, shared input] CCNE1, CDC6, CDK4, CDT1, KIT-LIGAND, MCM5, MCM6, MCM7.
ORC5L is functionally linked, without direction, to [same complex] ORC3, ORC4L.